A KEGG ortholog group

Functional classification
* KEGG Orthology (KO) > Brite Hierarchies > Protein families: metabolism > Protein phosphatases and associated proteins
* KEGG Orthology (KO) > Brite Hierarchies > Protein families: genetic information processing > Transcription factors
* Protein phosphatases and associated proteins > Protein serine/threonine phosphatases > Phosphoprotein phosphatases (PPPs) > Protein phosphatase-1 > PP1-interacting proteins (PIPs)
* Transcription factors > Eukaryotic type > Basic helix-loop-helix/leucine zipper (bHLH-ZIP) > Other bHLH-ZIP factors

The ortholog described above: spermatogenic leucine zipper protein 1
KEGG ortholog K17482
Symbol: SPZ1

Genes in model organisms
* Homo sapiens (human): SPZ1
* Mus musculus (house mouse): Spz1
* Rattus norvegicus (rat): Spz1

References
* Hsu SH et al. bHLH-zip transcription factor Spz1 mediates mitogen-activated protein kinase cell proliferation, transformation, and tumorigenesis. Cancer Res 65:4041-50 (2005) doi:10.1158/0008-5472.CAN-04-3658
